tRNA Charging in Acetobacter tropicalis
Subsystem of Ankrah2021 - Genome scale metabolic model of Drosophila gut microbe Acetobacter tropicalis (BioModels MODEL2002040004), a genome-scale metabolic model of Acetobacter tropicalis. It holds 16 reactions and 17 genes.

1. Alanyl-tRNA synthetase (ALATRS), EC 6.1.1.7
   L-Alanine + ATP + tRNA(Ala) => L-Alanyl-tRNA(Ala) + AMP + Diphosphate  (cytoplasm)
   Genes: AtDm6_1370

2. Aspartyl-tRNA synthetase (ASPTRS), EC 6.1.1.12
   L-Aspartate + ATP + tRNA(Asp) => AMP + L-Aspartyl-tRNA(Asp) + Diphosphate  (cytoplasm)
   Genes: AtDm6_0281

3. Cysteinyl-tRNA synthetase (CYSTRS), EC 6.1.1.16
   ATP + L-Cysteine + tRNA(Cys) => AMP + L-Cysteinyl-tRNA(Cys) + Diphosphate  (cytoplasm)
   Genes: AtDm6_3659

4. Methionyl-tRNA formyltransferase (FMETTRS), EC 2.1.2.9
   10-Formyltetrahydrofolate + L-Methionyl-tRNA (Met) => N-Formylmethionyl-tRNA + H+ + 5,6,7,8-Tetrahydrofolate  (cytoplasm)
   Genes: AtDm6_0728

5. Glycyl-tRNA synthetase (GLYTRS), EC 6.1.1.14
   ATP + Glycine + tRNA(Gly) => AMP + Glycyl-tRNA(Gly) + Diphosphate  (cytoplasm)
   Genes: AtDm6_0051 and AtDm6_0050

6. Histidyl-tRNA synthetase (HISTRS), EC 6.1.1.21
   ATP + L-Histidine + tRNA(His) => AMP + L-Histidyl-tRNA(His) + Diphosphate  (cytoplasm)
   Genes: AtDm6_2931

7. Isoleucyl-tRNA synthetase (ILETRS), EC 6.1.1.5
   ATP + L-Isoleucine + tRNA(Ile) => AMP + L-Isoleucyl-tRNA(Ile) + Diphosphate  (cytoplasm)
   Genes: AtDm6_1421

8. Leucyl-tRNA synthetase (LEUTRS), EC 6.1.1.4
   ATP + L-Leucine + tRNA(Leu) => AMP + L-Leucyl-tRNA(Leu) + Diphosphate  (cytoplasm)
   Genes: AtDm6_2140

9. Phenylalanyl-tRNA synthetase (PHETRS), EC 6.1.1.20
   ATP + L-Phenylalanine + tRNA(Phe) => AMP + L-Phenylalanyl-tRNA(Phe) + Diphosphate  (cytoplasm)
   Genes: AtDm6_3443 and AtDm6_3444

10. Prolyl-tRNA synthetase (PROTRS), EC 6.1.1.15
   ATP + L-Proline + tRNA(Pro) => AMP + Diphosphate + L-Prolyl-tRNA(Pro)  (cytoplasm)
   Genes: AtDm6_2301

11. Seryl-tRNA synthetase (SERTRS), EC 6.1.1.11
   ATP + L-Serine + tRNA(Ser) => AMP + Diphosphate + L-Seryl-tRNA(Ser)  (cytoplasm)
   Genes: AtDm6_1208

12. Seryl-tRNA synthetase (selenocystein) (SERTRS2), EC 6.1.1.11
   ATP + L-Serine + tRNA(SeCys) => AMP + Diphosphate + L-Seryl-tRNA(Sec)  (cytoplasm)
   Genes: AtDm6_1208

13. Threonyl-tRNA synthetase (THRTRS), EC 6.1.1.3
   ATP + L-Threonine + tRNA(Thr) => AMP + Diphosphate + L-Threonyl-tRNA(Thr)  (cytoplasm)
   Genes: AtDm6_3287

14. Tryptophanyl-tRNA synthetase (TRPTRS), EC 6.1.1.2
   ATP + tRNA(Trp) + L-Tryptophan => AMP + Diphosphate + L-Tryptophanyl-tRNA(Trp)  (cytoplasm)
   Genes: AtDm6_0997

15. Tyrosyl-tRNA synthetase (TYRTRS), EC 6.1.1.1
   ATP + tRNA(Tyr) + L-Tyrosine => AMP + Diphosphate + L-Tyrosyl-tRNA(Tyr)  (cytoplasm)
   Genes: AtDm6_3681

16. Valyl-tRNA synthetase (VALTRS), EC 6.1.1.9
   ATP + tRNA(Val) + L-Valine => AMP + Diphosphate + L-Valyl-tRNA(Val)  (cytoplasm)
   Genes: AtDm6_3053